Caption: Schematic illustration of the heat stress (HS)-induced heat shock response and oxidative stress response. (a) Cells under HS conditions activate the heat shock response pathway, which is initiated by translocation and trimerization of heat shock factor-1 (HSF1) into the nucleus, where it binds to the regulatory heat shock elements (HSE) in the promoter regions of heat shock protein (HSP) genes. (b) Oxidative stress induced by HS results in the liberation of nuclear factor erythroid 2 related factor 2 (Nrf2) from Kelch-like ECH-associated protein 1 (Keap1) and the translocation of Nrf2 into the nucleus where it binds to the antioxidant response element (ARE) in the promotor region of antioxidant target genes, driving their expression.
Paper: Beyond Heat Stress: Intestinal Integrity Disruption and Mechanism-Based Intervention Strategies. Puqiao Lian, et al. Nutrients. 2020 Mar;12(3):734. PMC7146479, Figure 2
Pathway figure: The heat stress (HS)-induced heat shock response and oxidative stress response
